UMP biosynthesis via salvage pathway in Salmonella arizonae (strain ATCC BAA-731 / CDC346-86 / RSK2980)

Class: Pyrimidine metabolism

Sub-pathway: UMP from uracil
Step 1 of 1: Uracil phosphoribosyltransferase, gene upp (SARI_00382), UniProt A9MHP1, EC 2.4.2.9
  UMP + diphosphate = 5-phospho-alpha-D-ribose 1-diphosphate + uracil [RHEA:13017]
  Cofactors: Mg(2+)
  Regulation: Allosterically activated by GTP.
  Evidence for the pathway: by sequence model
